fenchol biosynthesis I

6 reactions in ModelSEED biochemistry, ordered through shared intermediates.

1. geranyl-diphosphate diphosphate-lyase [cyclizing, (-)-endo-fenchol-forming] (rxn01467): H2O + Geranyldiphosphate <=> PPi + Fenchyl alcohol. EC 4.2.3.10
2. RXN-11273.c (rxn21596): Fenchyl alcohol <=> H2O + alpha-fenchene
3. RXN-11275.c (rxn21598): NADP + 2 O2 + H+ + alpha-fenchene => H2O + NADPH + CO2 + alpha-fenchocamphorone
4. RXN-11274.c (rxn21597): beta-fenchene => Fenchyl alcohol
5. RXN-11276.c (rxn21599): 2 O2 + beta-fenchene => H2O + CO2 + beta-fenchocamphorone
6. unnamed reaction (rxn46644): 2 O2 + alpha-fenchene => H2O + CO2 + alpha-fenchocamphorone

Classes: Monoterpenoid Biosynthesis; Terpenoid Biosynthesis; Secondary Metabolite Biosynthesis

Contains: fenchone biosynthesis